Caption: A depiction of the major phosphate and carbon exits from the Calvin–Benson cycle. Rates: sucrose, 25–50%; starch, 30–60%; photorespiratory amino acids, 7–15%; shikimate pathway, 1–2%; lipids 1–3%; methylerythritol pathway, 1–3%; PEP carboxylation, 0.5–4%; CO2 release from photorespiration*, 7–12.5% of fixed carbon lost and does not contribute to TPU capacity. Abbreviations: E4P, erythrose 4-phosphate; F6P, fructose 6-phosphate; GAP, glyceraldehyde 3-phosphate; PEP, phosphoenolpyruvate; PGA, 3-phosphoglyceric acid; SBP, sedoheptulose bisphosphate; TP, triose phosphates; Xu5P, xylulose 5-phosphate.
Paper: Triose phosphate utilization and beyond: from photosynthesis to end product synthesis. Alan M McClain, et al. J Exp Bot. 2019 Mar 1;70(6):1755-1766. PMC6939825, F1
Pathway figure: Depiction of the major phosphate and carbon exits from the Calvin–Benson cycle
